Organism: Homo sapiens
Source: UniProt family, family

Members (11):
1. SLC26A1, SLC26A10P, SLC26A11, SLC26A2, SLC26A3, SLC26A4, SLC26A5, SLC26A6, SLC26A7, SLC26A8, SLC26A9

Category: SLC26A/SulP transporter (TC 2.A.53)